Type: synthetic organic

Targets:
1. Janus kinase 1 [JAK1] (inhibitor, inhibition; pIC50 6.9; human; PMID 23127890)
2. Janus kinase 2 [JAK2] (inhibitor, inhibition; pIC50 8.7; human; PMID 23127890)
3. Janus kinase 3 [JAK3] (inhibitor, inhibition; pIC50 6.7; human; PMID 23127890)

Ligand: XL019